CRIPT (cysteine-rich PDZ-binding protein)
Signalling relations curated in SPIKE. Organism: Homo sapiens.

- Interacts with: UBQLN4 (Y2H) [PMID 16713569, 17145710]; DLG4 [PMID 11937501]